OptFlux repository model iYali4: Tryptophan metabolism
Organism: Yarrowia lipolytica CLIB122
11 reactions and 8 genes.

1. L-tryptophan:oxygen 2,3-oxidoreductase (decyclizing) (694), EC 1.13.11.52
   oxygen_O2 + L-tryptophan_C11H12N2O2 => N-formyl-L-kynurenine_C11H12N2O4  (cytoplasm)
   Genes: YALI0F26455g

2. N-formyl-L-kynurenine amidohydrolase (762), EC 3.5.1.9
   H2O_H2O + N-formyl-L-kynurenine_C11H12N2O4 => H+_p+1 + formate_CH2O2 + L-kynurenine_C10H12N2O3  (cytoplasm)
   Genes: YALI0E28787g

3. kynurenine 3-monooxygenase (671), EC 1.14.13.9
   H+_p+1 + NADPH_C21H30N7O17P3 + oxygen_O2 + L-kynurenine_C10H12N2O3 => H2O_H2O + NADP(+)_C21H28N7O17P3 + 3-hydroxy-L-kynurenine_C10H12N2O4  (cytoplasm)
   Genes: YALI0D09867g

4. 3-hydroxy-L-kynurenine hydrolase (45), EC 3.7.1.3
   H2O_H2O + 3-hydroxy-L-kynurenine_C10H12N2O4 => 3-hydroxyanthranilate_C7H7NO3 + L-alanine_C3H7NO2  (cytoplasm)
   Genes: YALI0B22902g

5. 3-hydroxyanthranilate 3,4-dioxygenase (58), EC 1.13.11.6
   oxygen_O2 + 3-hydroxyanthranilate_C7H7NO3 => H+_p+1 + 2-amino-3-carboxymuconate-6-semialdehyde  (cytoplasm)
   Genes: YALI0B02852g

6. kynurenine aminotransferase (2112)
   pyruvate_C3H4O3 + L-kynurenine_C10H12N2O3 <=> L-alanine_C3H7NO2 + kynurenic acid_C10H7NO3  (cytoplasm)
   Genes: YALI0E28787g

7. spontaneous kynurenic acid to quinaldic acid (2113)
   kynurenic acid_C10H7NO3 => quinaldic acid  (cytoplasm)

8. kynureninase (670), EC 3.7.1.3
   H2O_H2O + L-kynurenine_C10H12N2O3 => H+_p+1 + L-alanine_C3H7NO2 + anthranilate_C7H7NO2  (cytoplasm)
   Genes: YALI0B22902g

9. tryptophan transaminase (1056), EC 2.6.1.27
   2-oxoglutarate_C5H6O5 + L-tryptophan_C11H12N2O2 => L-glutamate_C5H9NO4 + indole-3-pyruvate_C11H8NO3  (cytoplasm)
   Genes: YALI0E20977g

10. tryptophanyl-tRNA synthetase (1057), EC 6.1.1.2
   ATP_C10H16N5O13P3 + L-tryptophan_C11H12N2O2 + tRNA(Trp) => AMP_C10H14N5O7P + diphosphate_H4O7P2 + Trp-tRNA(Trp)_C26H31N7O11PR(C5H8O6PR)n  (cytoplasm)
   Genes: YALI0B08943g

11. tryptophanyl-tRNA synthetase (1058), EC 6.1.1.2
   ATP_C10H16N5O13P3 + L-tryptophan_C11H12N2O2 + tRNA(Trp), mitchondrial => AMP_C10H14N5O7P + diphosphate_H4O7P2 + Trp-tRNA(Trp)_C26H31N7O11PR(C5H8O6PR)n  (mitochondrion)
   Genes: YALI0C18425g

Genes: YALI0B22902g, YALI0B02852g, YALI0D09867g, YALI0F26455g, YALI0E28787g, YALI0E20977g, YALI0B08943g, YALI0C18425g